SLC15A3 (Homo sapiens): relations recorded in Recon X
The pairs below are inferred automatically from reactions and complexes. Any citations are for those, not for the pair itself.

SLC15A3 catalyses a step that precedes the step catalysed by CNDP1 [PMID 4026801, 12905028, 16289537, 17681807]; FAM227B [PMID 448355, 487087, 12905028, 16289537, 17681807]; GALK1 [PMID 448355, 487087, 12905028, 16289537, 17681807]; HAL [PMID 8530107, 12905028, 16289537, 17681807]; HDC [PMID 12905028, 14466899, 16289537, 17681807]; SLC38A3 [PMID 10823827, 12845534, 12905028, 16289537, 17681807, 18195088]; SLC38A5 [PMID 10823827, 12845534, 12905028, 16289537, 17681807, 18195088]; SLC7A1 [PMID 12506130, 12905028, 14770310, 16289537, 17494634, 17681807]; SLC7A5 [PMID 12905028, 14770309, 14770310, 16289537, 17681807]; SLC7A6 [PMID 12905028, 14770309, 14770310, 16289537, 17681807].
SLC15A3 controls transport of the chemical L-histidine [PMID 12905028, 16289537, 17681807]; carnosine [PMID 12905028, 16289537, 17681807].